Chlorpyrifos
Propylea japonica, Comparative Toxicogenomics Database, MeSH D004390

Interactions in context:
- ACE1 protein polymorphism affects the susceptibility to Chlorpyrifos (PMID 28747242)

Effects on cell and tissue processes:
- [Chlorpyrifos results in increased negative regulation of hydrolase activity] which results in decreased acetylcholinesterase activity, in Tissues (PMID 28747242)
- Chlorpyrifos results in increased negative regulation of hydrolase activity, in Tissues (PMID 28747242)
